Ortholog: LEE-encoded effector EspZ
KEGG ortholog K23659
Symbol: espZ

Pathways
- Pathogenic Escherichia coli infection (map05130)

References
- Kanack KJ et al. SepZ/EspZ is secreted and translocated into HeLa cells by the enteropathogenic Escherichia coli type III secretion system. Infect Immun 73:4327-37 (2005) doi:10.1128/IAI.73.7.4327-4337.2005
